Pathway: 7-cyano-7-deazaguanine biosynthesis
Organism: Idiomarina loihiensis (strain ATCC BAA-735 / DSM 15497 / L2-TR)

Class: Purine metabolism

Member: 7-cyano-7-deazaguanine synthase, gene queC (IL0914), UniProt Q5QUZ6, EC 6.3.4.20
  7-carboxy-7-carbaguanine + NH4(+) + 2 ATP => 7-cyano-7-carbaguanine + 2 AMP + 2 diphosphate + 2 H(+) [RHEA:27982]
  7-carboxy-7-carbaguanine + ATP + H(+) => 7-carboxyadenylyl-7-carbaguanine + diphosphate [RHEA:85175]
  7-carboxyadenylyl-7-carbaguanine + NH4(+) => 7-amido-7-carbaguanine + AMP + 2 H(+) [RHEA:85179]
  7-amido-7-carbaguanine + ATP => 7-iminomethyladenylyl-7-carbaguanine + diphosphate [RHEA:85183]
  7-iminomethyladenylyl-7-carbaguanine => 7-cyano-7-carbaguanine + AMP + H(+) [RHEA:85187]
  Cofactors: Zn(2+)
  Function: Catalyzes the ATP-dependent conversion of 7-carboxy-7-deazaguanine (CDG) to 7-cyano-7-deazaguanine (preQ(0)).
  Evidence for the pathway: by sequence model
